Metabolic Reprogramming, Gut Dysbiosis, and Nutrition Intervention in Canine Heart Disease
Metabolic Reprogramming, Gut Dysbiosis, and Nutrition Intervention in Canine Heart Disease. Qinghong Li. Front Vet Sci. 2022;9:791754. PMC8886228, F4

Hepatic ketogenesis and cardiac ketolysis. Free fatty acids in circulation are transported into the liver via a carrier protein-assisted transport pathway. These fatty acids undergo fatty acid oxidation in the hepatic mitochondria to produce acetyl-CoA, which after a series of enzymatic reactions produces ketone bodies, acetoacetate and β-hydroxybutyrate. Ketones are transported to the heart and other extrahepatic organs via blood portal by the monocarboxylate transporters 1 and 1 (MCT1/2). β-hydroxybutyrate is converted to acetoacetate by β-hydroxybutyrate dehydrogenase 1 (BDH1), one of the key enzymes for ketone utilization. Acetoacetate is activated to acetoacetyl-CoA by succinyl-CoA:3 ketoacid-CoA transferase (SCOT), the rate-limiting enzyme for ketolysis. Acetoacetyl-CoA undergoes a final thiolysis reaction to be separated into 2 molecules of acetyl-CoA. Adapted from Selvaraj et al. ().
